EC 1.14.14.18: heme oxygenase (biliverdin-producing) (BRENDA) (part 4 of 12)
Reaction: protoheme + 3 [reduced NADPH-hemoprotein reductase] + 3 O2 = Biliverdin + Fe2+ + CO + 3 [oxidized NADPH-hemoprotein reductase] + 3 H2O
Variants in Rattus norvegicus: R183a (same alpha-regioselectivity as wild-type, only alpha-biliverdin is produced) [Zhou 2000]; R183D (in contrast to wild-type heme oxygenase-1 which converts heme exclusively to alpha-biliverdin, the R183D mutant converts heme to 20% delta-biliverdin in addition to alpha-biliverdin) [Zhou 2000]; R183E (in contrast to wild-type heme oxygenase-1 which converts heme exclusively to alpha-biliverdin, the R183E mutant converts heme to 35% delta-biliverdin and small amounts of beta and gamma-biliverdin in addition to alpha-biliverdin) [Zhou 2000]; R183N (same alpha-regioselectivity as wild-type, only alpha-biliverdin is produced) [Zhou 2000]; R183Q (same alpha-regioselectivity as wild-type, only alpha-biliverdin is produced) [Zhou 2000]; D140A (mutant of truncated heme oxygenase-1) [Davydov 2002]; D140F (mutant of truncated heme oxygenase-1) [Davydov 2002]; F66E (no activation by calmodulin) [Boehning 2004]; rat HO-1 cDNA transfected RBL-2H3 cells show altered cytokine production in response to stimulation with anti-ovalbumin OA serum/OA compared to Mock transfected RBL-2H3 cells. HO-1 inhibits anti-OA serum/OA-induced IL-3 and TNF-alpha production. Inhibition of HO-1 activity by Zn (II) protoporphyrin IX, a specific HO-1 inhibitor, prevents the suppression of TNF-alpha production. The cytokine inhibition by HO-1 is associated with selective suppression of the DNA-binding activity of AP-1 transcription factors, phenotype, overview [Yasui 2007]; HO-1-specific siRNA significantly reduces hemin and cadmium chloride-mediated HO-1 induction, cobstruction of HO-1 deletion mutants showing decreased enzyme activity [Lin 2008b]; H25A (site-directed mutagenesis, the mutant is translocated to the nucleus losing its C-terminus) [Lin 2007]; HO-1 overexpression activates an oxidant-responsive HO-1 promoter [Lin 2007]; RNA interference with HO-1 siRNA reduces the expression of HO-1 transcripts and protein as well as oxygen radical production [Hsieh 2008]; L213I (increases the distance between the phenyl ring of inhibitor (2R,4S)-2-[2-(4-chlorophenyl)ethyl]-2-[(1H-imidazol-1-yl)methyl]-4-[(phenylsulfanyl)methyl]-1,3-dioxolane hydrochloride and the residue from 3.6 to 4.4 A) [Vlahakis 2009]; M34V (increases the distance to the phenyl group in the northeastern region of inhibitor (2R,4S)-2-[2-(4-chlorophenyl)ethyl]-2-[(1H-imidazol-1-yl)methyl]-4-[(phenylsulfanyl)methyl]-1,3-dioxolane hydrochloride) [Vlahakis 2009]; S53A (distance from the Ser53 of HO-1 to inhibitor (2R,4S)-2-[2-(4-chlorophenyl)ethyl]-2-[(1H-imidazol-1-yl)methyl]-4-[(phenylsulfanyl)methyl]-1,3-dioxolane hydrochloride will be similar if substituted with Ala (4.5 A), the hydroxyl group of Ser53 in the HO-1 model will be close enough to be within van der Waals contact of the inhibitor if it is rotated toward the hydrophobic pocket) [Vlahakis 2009]
Variants in Rattus norvegicus: V50A (increases the distance between residue and inhibitor (2R,4S)-2-[2-(4-chlorophenyl)ethyl]-2-[(1H-imidazol-1-yl)methyl]-4-[(phenylsulfanyl)methyl]-1,3-dioxolane hydrochloride by ca. 0.8 A) [Vlahakis 2009]
Subunits in Rattus norvegicus: x * 33000, SDS-PAGE [Yoshida 1979]; x * 68000, possibly a trimer, SDS-PAGE [Maines 1977a]; x * 30000, liver heme oxygenase-1, SDS-PAGE [Trakshel 1986, Trakshel 1989]; x * 36000, testis heme oxygenase-2, SDS-PAGE [Trakshel 1986, Trakshel 1989]; x * 32000, SDS-PAGE [Lin 2008b]; structure comparisons, overview [Unno 2012]
Molecular weight in Rattus norvegicus: 33000 Da (x * 33000, SDS-PAGE) [Yoshida 1979]; 200000 Da (gel filtration) [Yoshida 1979, Schacter 1978]; 68000 Da (x * 68000, possibly a trimer, SDS-PAGE) [Maines 1977a]; 180000 Da (gel filtration) [Maines 1977a]; 30000 Da (x * 30000, liver heme oxygenase-1, SDS-PAGE) [Trakshel 1986, Trakshel 1989]; 36000 Da (x * 36000, testis heme oxygenase-2, SDS-PAGE) [Trakshel 1986, Trakshel 1989]; 33000 Da (SDS-PAGE) [Sugishima 2007]; 32000 Da (x * 32000, SDS-PAGE) [Lin 2008b]
pH optimum in Rattus norvegicus: 7.5 [Maines 1977a]; 7.4 [Schacter 1978, Kutty 1982]; 7.4 (liver heme oxygenase-1 and testis heme oxygenase-2) [Trakshel 1986]; 7.4 (assay at) [Roman 2007, Horvath 2008, Pae 2007, Grion 2007, Aziz 2008, Nath 2010, Vlahakis 2013, Sorrenti 2012]
Temperature optimum in Rattus norvegicus: 37 °C (assay at) [Schacter 1978, Roman 2007, Horvath 2008, Pae 2007, Grion 2007, Aziz 2008, Nath 2010, Vlahakis 2013, Sorrenti 2012]; 37 assay at [Roman 2010]
Temperature range in Rattus norvegicus: no activity at 0°C [Maines 1977a]
Thermal stability in Rattus norvegicus: 60 °C (5 min, complete loss of activity) [Maines 1977a]; 4 °C (several hours) [Schacter 1978]; 50 °C (complete loss of activity) [Kutty 1982]; 35 °C (liver heme oxygenase-1: 65-70% activity after 10 min at 60°C, testis heme oxygenase-2: 20% activity after 10 min at 60°C) [Trakshel 1986]; 65 °C (10 min, 30% loss of heme oxygenase-1 activity, 80% loss of heme oxygenase-2 activity) [Trakshel 1986]; 50 °C [Trakshel 1989]
Stability in Rattus norvegicus: 50% loss of activity during one cycle of freezing and thawing [Maines 1977a]
Storage in Rattus norvegicus: -20°C, 2 weeks [Maines 1977a]; -30°C, several weeks, no loss of activity [Kutty 1982]
Crystal structure in Rattus norvegicus: truncated heme oxygenase-1, hanging-drop vapor diffusion, enzyme solution is mixed with an equal volume of each reservoir solution and equilibrated, crystals are obtained at 293 K, reservoir solution contains 4 M sodium formate, 18 mg/ml enzyme concentration in 50 mM potassium phosphate, pH 7.0, hexagonal rod-shaped crystals appear after 3 d, X-ray structure of heme oxygenase in complex with heme bound to azide at 1.9 A resolution [Sugishima 2002]; in complex with biliverdin-iron chelate [Sugishima 2003]; HO-1 in complex with (2-[2-(4-chlorophenyl)ethyl]-2-[1H-imidazol-1-yl)methyl]-1,3-dioxolane to 2.70 A resolution, the heme and helix are shifted by ca. 0.8 A toward the alpha-meso carbon along the alpha-gamma axis of the heme [Rahman 2010]; truncated, soluble hHO-1 variant, consisting of 233 amino acids, in complex with 4-phenyl-1-(1H-1,2,4-triazol-1-yl)-2-butanone, sitting-drop vapor diffusion, room temperature, 0.412 mM heme-HO-1 complex in 20 mM potassium phosphate is mixed with inhibitor in a 1:3 molar ratio, the reservoir solution contains100 mM HEPES, pH 7.5, 2.00-2.28 M ammonium sulfate, and 0.8-1.1% 1,6-hexanediol, X-ray diffraction structure determination and analysis [Roman 2010]; thiol-bound forms of ferric heme-HO-1 complexes, thiols are from DTT or DTE, X-ray diffraction structure analysis of crystal structures with PDB IDSs I9T and 3I9U, resolution is 2.15-2.25 A [Matsui 2010]; heme oxygenase HO1 complexed with reaction intermediate verdoheme, X-ray diffraction structure determination and analysis at 2.2 A resolution [Unno 2012]
Cloning in Rattus norvegicus: expression of wild-type heme oxygenase-1 and 2 and heme oxygenase-2 C264A/C281A double mutant in Escherichia coli [Ding 1999]; expression of truncated heme oxygenase-1 in Escherichia coli [Davydov 2002]; expressed in Escherichia coli [Yasui 2007]; expression in rat basophilic leukemia RBL-2H3 cells [Yasui 2007]; semiquantitative RT-PCR expression analysis of HO-1 [Li 2007]; expression of GST-tagged wild-type and mutant enzymes in Escherichia coli strain BL21(DE3), transfection of wild-type HO-1 cDNA or intracellular delivery of pure HO-1 protein into cultured NIH 3T3 cells results in activation of a 15-kb HO-1 promoter independently of HO activity, expression of an catalytically inactive HO-1 also results in promoter activation, HO-1-mediated promoter activation is regulated via the distal enhancers E1 and E2 [Lin 2008b]; DNA and amino acid sequence determination of wild-type and mutant, full-length and truncated enzymes, expression of the N-terminus of the rat enzyme in human HEK-293 cells, and of FLAG-tagged inactive mutant H25A in 3T3 cells, nuclear translocation of enzyme mutants lacking the C-terminus and of mutant H25A, overview [Lin 2007]; expression of the kappaB element of the proximal rat HO-1 gene promoter region, -284 to -275, a nuclear target for the NF-kappaB subunit p65/RelA, expressionin in RAW264.7 monocytes fused to the luciferase gene [Naidu 2008]; expression analysis [Hsieh 2008]; expression in SH-SY5Y cells [Hettiarachchi 2014]
Purification in Rattus norvegicus: 2 separate fractions after first DEAE-cellulose, hydroxyapatite, Sephadex G-150, DEAE-cellulose [Yoshida 1979]; DEAE-cellulose, Sephadex G-200 [Maines 1977a]; heme oxygenase-2 [Trakshel 1986, Braggins 1986]; heme oxygenase-1 [Braggins 1986]; hydroxylapatite column chromatography and POROS-HQ column chromatography [Sugishima 2007]
Application in Rattus norvegicus: medicine (involved in the control of wound healing, heme-induced influx of leukocytes is highly elevated after inhibition of enzyme) [Wagener 2003]; medicine (treatment of streptozotocin-induced diabetic rats with enzyme inhibitor sn protoporphyrin IX. No significant alterations of the enzyme sytem following one week of diabetes. One month of diabetes caused increased oxidative stress in association with 2.5-fold increase in enzyme activity. Sn protoporphyrin IX treatment reduces the number of 8-hydroxy-2deoxyguanosine-positive cardiomycetes and enzyxme activity. Non-diabetic animals treated with hemin exhibit abnormalities similar to diabetic rats) [Farhangkhoee 2003]; medicine (potential therapeutic target in cancer) [Sugishima 2007]; medicine (chronic ethanol feeding induces 5-aminolevulinic acid synthase-1 (ALAS1) mRNA, cytosolic ALAS1 and mature ALAS1 protein levels, but not those of HO-1 in rat livers, which provides novel insights into the effects of chronic ethanol consumption on hepatic heme biosynthesis and porphyrias) [Zheng 2008]
Names used in Rattus norvegicus: HO-1 [Sugishima 2003, Hsu 2006, Yasui 2007, Sugishima 2007, Roman 2007, Kawakami 2006, Vlahakis 2006, Liu 2007, Li 2007, Horvath 2008, Pae 2007, Lin 2008b, Lin 2007, Li 2008a, Naidu 2008, Jin 2008, Eipel 2007, Chow 2008, Hsieh 2008, Li Volti 2007, Vlahakis 2009, Zheng 2008, Nakao 2008, Rahman 2010, Nath 2010]; HO-1 [Roman 2010, Matsui 2010, Sorrenti 2012, Kong 2015]; Ho2 [Boehning 2004]; heme oxygenase-1 [Hsu 2006, Yasui 2007, Roman 2007, Kawakami 2006, Liu 2007, Li 2007, Horvath 2008, Pae 2007, Lin 2008b, Lin 2007, Li 2008a, Naidu 2008, Jin 2008, Eipel 2007, Chow 2008, Hsieh 2008, Li Volti 2007, Zheng 2008, Nakao 2008, Rahman 2010, Nath 2010, Roman 2010, Sorrenti 2012, Kong 2015]; heme oxygenase-2 [Roman 2007, Li Volti 2007, Roman 2010, Vlahakis 2013, Kong 2015]; HO-2 [Roman 2007, Li Volti 2007, Vlahakis 2009, Rahman 2010, Roman 2010, Vlahakis 2013, Kong 2015]; heme oxygenase [Vlahakis 2009, Noguchi 1982]; Ho1 [Unno 2012]; Hmox1 [Hettiarachchi 2014]
IC50 (mM) in Rattus norvegicus: 0.0008 IC50: 0.0008 mM Rattus norvegicus (2R,4R)-2-[2-(4-chlorophenyl)ethyl]-2-[(1H-imidazol-1-yl)methyl]-4-methyl-1,3-dioxolane 0.0015 IC50: 0.0015 mM Homo sapiens (2R,4R)-2-[2-(4-chlorophenyl)ethyl]-2-[(1H-imidazol-1-yl)methyl]-4-methyl-1,3-dioxolane 0.0026 IC50: 0.0026 mM Rattus norvegicus (2R,4S)-2-[2-(4-chlorophenyl)ethyl]-2-[(1H-imidazol-1-yl)-methyl]-4-methyl-1,3-dioxolane 0.004 IC50: 0.004 mM Rattus norvegicus 2-[2-(4-chlorophenyl)ethyl]-2-[(1H-imidazol-1-yl)methyl]-1,3-dioxolane 0.0047 IC50: 0.0047 mM Rattus norvegicus 2-[2-(4-chlorophenyl)ethyl]-2-[(1H-imidazol-1-yl)methyl]-1,3-dithiolane 0.006 IC50: 0.006 mM Rattus norvegicus azalanstat 0.012 IC50: 0.012 mM Rattus norvegicus (2S,4S)-2-[2-(4-chlorophenyl)ethyl]-2-[(1H-imidazol-1-yl)methyl]-4-methyl-1,3-dioxolane 0.02 IC50: 0.02 mM Rattus norvegicus (2S,4R)-2-[2-(4-chlorophenyl)ethyl]-2-[(1H-imidazol-1-yl)-methyl]-4-methyl-1,3-dioxolane [Vlahakis 2006]
pH Optimum in Rattus norvegicus: 7.4 assay at [Roman 2010]

References:
[Yoshida 1979] Yoshida, T.; Kikuchi, G. Purification and properties of heme oxygenase from rat liver microsomes (1979), J. Biol. Chem., 254, 4487-4491.
[Maines 1977a] Maines, M.D.; Ibrahim, N.G.; Kappas, A. Solubilization and partial purification of heme oxygenase from rat liver (1977), J. Biol. Chem., 252, 5900-5903.
[Schacter 1978] Schacter, B.A. Assay of microsomal heme oxygenase in liver and spleen (1978), Methods Enzymol., 52, 367-372.
[Kutty 1982] Kutty, R.K.; Maines, M.D. Oxidation of heme c derivatives by purified heme oxygenase. Evidence for the presence of one molecular species of heme oxygenase in the rat liver (1982), J. Biol. Chem., 257, 9944-9952.
[Trakshel 1986] Trakshel, G.M.; Kutty, R.K.; Maines, M.D. Purification and characterization of the major constitutive form of testicular heme oxygenase. The noninducible isoform (1986), J. Biol. Chem., 261, 11131-11137.
[Trakshel 1989] Trakshel, G.M.; Maines, M.D. Multiplicity of heme oxygenase isozymes. HO-1 and HO-2 are different molecular species in rat and rabbit (1989), J. Biol. Chem., 264, 1323-1328.
[Braggins 1986] Braggins, P.E.; Trakshel, G.M.; Kutty, R.K.; Maines, M.D. Characterization of two heme oxygenase isoforms in rat spleen: comparison with the hematin-induced and constitutive isoforms of the liver (1986), Biochem. Biophys. Res. Commun., 141, 528-533.
[Ding 1999] Ding, Y.; McCoubrey, W.K., Jr.; Maines, M.D. Interaction of heme oxygenase-2 with nitric oxide donors: is the oxygenase an intracellular sink for NO? (1999), Eur. J. Biochem., 264, 854-861.
[Zhou 2000] Zhou, H.; Migita, C.T.; Sato, M.; Sun, D.; Zhang, X.; Ikeda-Saito, M.; Fujii, H.; Yoshida, T. Participation of Carboxylate Amino Acid Side Chain in Regiospecific Oxidation of Heme by Heme Oxygenase (2000), J. Am. Chem. Soc., 122, 8311-8312.
[Sugishima 2002] Sugishima, M.; Sakamoto, H.; Higashimoto, Y.; Omata, Y.; Hayashi, S.; Noguchi, M.; Fukuyama, K. Crystal structure of rat heme oxygenase-1 in complex with heme bound to azide. Implication for regiospecific hydroxylation of heme at the alpha-meso carbon (2002), J. Biol. Chem., 277, 45086-45090.
[Davydov 2002] Davydov, R.; Kofman, V.; Fujii, H.; Yoshida, T.; Ikeda-Saito, M.; Hoffman, B.M. Catalytic mechanism of heme oxygenase through EPR and ENDOR of cryoreduced oxy-heme oxygenase and its Asp 140 mutants (2002), J. Am. Chem. Soc., 124, 1798-1808.
[Wagener 2003] Wagener, F.A.; van Beurden, H.E.; von den Hoff, J.W.; Adema, G.J.; Figdor, C.G. The heme-heme oxygenase system: a molecular switch in wound healing (2003), Blood, 102, 521-528.
[Sugishima 2003] Sugishima, M.; Sakamoto, H.; Higashimoto, Y.; Noguchi, M.; Fukuyama, K. Crystal structure of rat heme oxygenase-1 in complex with biliverdin-iron chelate. Conformational change of the distal helix during the heme cleavage reaction (2003), J. Biol. Chem., 278, 32352-32358.
[Boehning 2004] Boehning, D.; Sedaghat, L.; Sedlak, T.W.; Snyder, S.H. Heme oxygenase-2 is activated by calcium-calmodulin (2004), J. Biol. Chem., 279, 30927-30930.
[Farhangkhoee 2003] Farhangkhoee, H.; Khan, Z.A.; Mukherjee, S.; Cukiernik, M.; Barbin, Y.P.; Karmazyn, M.; Chakrabarti, S. Heme oxygenase in diabetes-induced oxidative stress in the heart (2003), J. Mol. Cell. Cardiol., 35, 1439-1448.
[Hsu 2006] Hsu, M.; Muchova, L.; Morioka, I.; Wong, R.J.; Schroeder, H.; Stevenson, D.K. Tissue-specific effects of statins on the expression of heme oxygenase-1 in vivo (2006), Biochem. Biophys. Res. Commun., 343, 738-744.
[Yasui 2007] Yasui, Y.; Nakamura, M.; Onda, T.; Uehara, T.; Murata, S.; Matsui, N.; Fukuishi, N.; Akagi, R.; Suematsu, M.; Akagi, M. Heme oxygenase-1 inhibits cytokine production by activated mast cells (2007), Biochem. Biophys. Res. Commun., 354, 485-490.
[Sugishima 2007] Sugishima, M.; Higashimoto, Y.; Oishi, T.; Takahashi, H.; Sakamoto, H.; Noguchi, M.; Fukuyama, K. X-ray crystallographic and biochemical characterization of the inhibitory action of an imidazole-dioxolane compound on heme oxygenase (2007), Biochemistry, 46, 1860-1867.
[Roman 2007] Roman, G.; Riley, J.G.; Vlahakis, J.Z.; Kinobe, R.T.; Brien, J.F.; Nakatsu, K.; Szarek, W.A. Heme oxygenase inhibition by 2-oxy-substituted 1-(1H-imidazol-1-yl)-4-phenylbutanes: Effect of halogen substitution in the phenyl ring (2007), Bioorg. Med. Chem., 15, 3225-3234.
[Kawakami 2006] Kawakami, T.; Takahashi, T.; Shimizu, H.; Nakahira, K.; Takeuchi, M.; Katayama, H.; Yokoyama, M.; Morita, K.; Akagi, R.; Sassa, S. Highly liver-specific heme oxygenase-1 induction by interleukin-11 prevents carbon tetrachloride-induced hepatotoxicity (2006), Int. J. Mol. Med., 18, 537-546.
[Vlahakis 2006] Vlahakis, J.Z.; Kinobe, R.T.; Bowers, R.J.; Brien, J.F.; Nakatsu, K.; Szarek, W.A. Imidazole-dioxolane compounds as isozyme-selective heme oxygenase inhibitors (2006), J. Med. Chem., 49, 4437-4441.
[Liu 2007] Liu, X.M.; Azam, M.A.; Peyton, K.J.; Ensenat, D.; Keswani, A.N.; Wang, H.; Durante, W. Butylated hydroxyanisole stimulates heme oxygenase-1 gene expression and inhibits neointima formation in rat arteries (2007), Cardiovasc. Res., 74, 169-179.
[Li 2007] Li, H.Y.; Zhong, Y.F.; Wu, S.Y.; Shi, N. NF-E2 related factor 2 activation and heme oxygenase-1 induction by tert-butylhydroquinone protect against deltamethrin-mediated oxidative stress in PC12 cells (2007), Chem. Res. Toxicol., 20, 1242-1251.
[Horvath 2008] Horvath, K.; Varga, C.; Berko, A.; Posa, A.; Laszlo, F.; Whittle, B.J. The involvement of heme oxygenase-1 activity in the therapeutic actions of 5-aminosalicylic acid in rat colitis (2008), Eur. J. Pharmacol., 581, 315-323.
[Pae 2007] Pae, H.O.; Jeong, G.S.; Jeong, S.O.; Kim, H.S.; Kim, S.A.; Kim, Y.C.; Yoo, S.J.; Kim, H.D.; Chung, H.T. Roles of heme oxygenase-1 in curcumin-induced growth inhibition in rat smooth muscle cells (2007), Exp. Mol. Med., 39, 267-277.
[Lin 2008b] Lin, Q.S.; Weis, S.; Yang, G.; Zhuang, T.; Abate, A.; Dennery, P.A. Catalytic inactive heme oxygenase-1 protein regulates its own expression in oxidative stress (2008), Free Radic. Biol. Med., 44, 847-855.
[Lin 2007] Lin, Q.; Weis, S.; Yang, G.; Weng, Y.H.; Helston, R.; Rish, K.; Smith, A.; Bordner, J.; Polte, T.; Gaunitz, F.; Dennery, P.A. Heme oxygenase-1 protein localizes to the nucleus and activates transcription factors important in oxidative stress (2007), J. Biol. Chem., 282, 20621-20633.
[Grion 2007] Grion, N.; Repetto, E.M.; Pomeraniec, Y.; Calejman, C.M.; Astort, F.; Sanchez, R.; Pignataro, O.P.; Arias, P.; Cymeryng, C.B. Induction of nitric oxide synthase and heme oxygenase activities by endotoxin in the rat adrenal cortex: involvement of both signaling systems in the modulation of ACTH-dependent steroid production (2007), J. Endocrinol., 194, 11-20.
[Li 2008a] Li, X.; Schwacha, M.G.; Chaudry, I.H.; Choudhry, M.A. Heme oxygenase-1 protects against neutrophil-mediated intestinal damage by down-regulation of neutrophil p47phox and p67phox activity and O2-production in a two-hit model of alcohol intoxication and burn injury (2008), J. Immunol., 180, 6933-6940.
[Naidu 2008] Naidu, S.; Wijayanti, N.; Santoso, S.; Kietzmann, T.; Immenschuh, S. An atypical NF-kappaB-regulated pathway mediates phorbol ester-dependent heme oxygenase-1 gene activation in monocytes (2008), J. Immunol., 181, 4113-4123.
[Aziz 2008] Aziz, M.T.A.; Mostafa, T.; Atta, H.; Rashed, L.; Marzouk, S.A.; Obaia, E.M.; Sabry, D.; Hassouna, A.A.; El-Shehaby, A.M.; Aziz, A.T. The role of PDE5 inhibitors in heme oxygenase-cGMP relationship in rat cavernous tissues (2008), J. Sex Med., 5, 1636-1645.
[Jin 2008] Jin, Y.C.; Gam, S.C.; Jung, J.H.; Hyun, J.S.; Chang, K.C.; Hyun, J.S. Expression and activity of heme oxygenase-1 in artificially induced low-flow priapism in rat penile tissues (2008), J. Sex Med., 5, 1876-1882.
[Eipel 2007] Eipel, C.; Eisold, M.; Schuett, H.; Vollmar, B. Inhibition of heme oxygenase-1 protects against tissue injury in carbon tetrachloride exposed livers (2007), J. Surg. Res., 139, 113-120.
[Chow 2008] Chow, J.M.; Huang, G.C.; Lin, H.Y.; Shen, S.C.; Yang, L.Y.; Chen, Y.C. Cytotoxic effects of metal protoporphyrins in glioblastoma cells: roles of albumin, reactive oxygen species, and heme oxygenase-1 (2008), Toxicol. Lett., 177, 97-107.
[Hsieh 2008] Hsieh, C.H.; Jeng, S.F.; Hsieh, M.W.; Chen, Y.C.; Rau, C.S.; Lu, T.H.; Chen, S.S. Statin-induced heme oxygenase-1 increases NF-kappaB activation and oxygen radical production in cultured neuronal cells exposed to lipopolysaccharide (2008), Toxicol. Sci., 102, 150-159.
[Li Volti 2007] Li Volti, G.; Sorrenti, V.; Murabito, P.; Galvano, F.; Veroux, M.; Gullo, A.; Acquaviva, R.; Stacchiotti, A.; Bonomini, F.; Vanella, L.; Di Giacomo, C. Pharmacological induction of heme oxygenase-1 inhibits iNOS and oxidative stress in renal ischemia-reperfusion injury (2007), Transplant. Proc., 39, 2986-2991.
[Vlahakis 2009] Vlahakis, J.Z.; Hum, M.; Rahman, M.N.; Jia, Z.; Nakatsu, K.; Szarek, W.A. Synthesis and evaluation of imidazole-dioxolane compounds as selective heme oxygenase inhibitors: effect of substituents at the 4-position of the dioxolane ring (2009), Bioorg. Med. Chem., 17, 2461-2475.
[Zheng 2008] Zheng, J.; Tian, Q.; Hou, W.; Watts, J.A.; Schrum, L.W.; Bonkovsky, H.L. Tissue-specific expression of ALA synthase-1 and heme oxygenase-1 and their expression in livers of rats chronically exposed to ethanol (2008), FEBS Lett., 582, 1829-1834.
[Nakao 2008] Nakao, A.; Kaczorowski, D.J.; Sugimoto, R.; Billiar, T.R.; McCurry, K.R. Application of heme oxygenase-1, carbon monoxide and biliverdin for the prevention of intestinal ischemia/reperfusion injury (2008), J. Clin. Biochem. Nutr., 42, 78-88.
[Rahman 2010] Rahman, M.N.; Vlahakis, J.Z.; Roman, G.; Vukomanovic, D.; Szarek, W.A.; Nakatsu, K.; Jia, Z. Structural characterization of human heme oxygenase-1 in complex with azole-based inhibitors (2010), J. Inorg. Biochem., 104, 324-330.
[Nath 2010] Nath, K.A.; Hernandez, M.C.; Croatt, A.J.; Katusic, Z.S.; Juncos, L.A. Heme oxygenase activity as a determinant of the renal hemodynamic response to low-dose ANG II (2010), Am. J. Physiol. Regul. Integr. Comp. Physiol., 299, R1183-R1191.
[Roman 2010] Roman, G.; Rahman, M.; Vukomanovic, D.; Jia, Z.; Nakatsu, K.; Szarek, W. Heme oxygenase inhibition by 2-oxy-substituted 1-azolyl-4-phenylbutanes: effect of variation of the azole moiety. X-ray crystal structure of human heme oxygenase-1 in complex with 4-phenyl-1-(1H-1,2,4-triazol-1-yl)-2-butanone (2010), Chem. Biol. Drug Des., 75, 68-90.
[Matsui 2010] Matsui, T.; Iwasaki, M.; Sugiyama, R.; Unno, M.; Ikeda-Saito, M. Dioxygen activation for the self-degradation of heme: reaction mechanism and regulation of heme oxygenase (2010), Inorg. Chem., 49, 3602-3609.
[Vlahakis 2013] Vlahakis, J.Z.; Vukomanovic, D.; Nakatsu, K.; Szarek, W.A. Selective inhibition of heme oxygenase-2 activity by analogs of 1-(4-chlorobenzyl)-2-(pyrrolidin-1-ylmethyl)-1H-benzimidazole (clemizole): exploration of the effects of substituents at the N-1 position (2013), Bioorg. Med. Chem., 21, 6788-6795.
[Sorrenti 2012] Sorrenti, V.; Guccione, S.; Di Giacomo, C.; Modica, M.N.; Pittala, V.; Acquaviva, R.; Basile, L.; Pappalardo, M.; Salerno, L. Evaluation of imidazole-based compounds as heme oxygenase-1 inhibitors (2012), Chem. Biol. Drug Des., 80, 876-886.
[Unno 2012] Unno, M.; Matsui, T.; Ikeda-Saito, M. Crystallographic studies of heme oxygenase complexed with an unstable reaction intermediate, verdoheme (2012), J. Inorg. Biochem., 113, 102-109.
[Kong 2015] Kong, X.; Vukomanovic, D.; Nakatsu, K.; Szarek, W.A. Structure-activity relationships of 1,2-disubstituted benzimidazoles: selective inhibition of heme oxygenase-2 activity (2015), ChemMedChem, 10, 1435-1441.
[Noguchi 1982] Noguchi, M.; Yoshida, T.; Kikuchi, G. Identification of the product of heme degradation catalyzed by the heme oxygenase system as biliverdin IXalpha by reversed-phase high-performance liquid chromatography (1982), J. Biochem., 91, 1479-1483 .
[Hettiarachchi 2014] Hettiarachchi, N.; Dallas, M.; Al-Owais, M.; Griffiths, H.; Hooper, N.; Scragg, J.; Boyle, J.; Peers, C. Heme oxygenase-1 protects against Alzheimers amyloid-beta(1-42)-induced toxicity via carbon monoxide production (2014), Cell Death Dis., 5, e1569 .